RHEA:19565: sabinene-hydrate synthase

Enzyme classification: EC 4.2.3.11, sabinene-hydrate synthase
Equation: (2E)-geranyl diphosphate + H2O = sabinene hydrate + diphosphate
Participants:
- (2E)-geranyl diphosphate [geranyl diphosphate(3−)]: CHEBI:58057; formula C10H17O7P2, charge -3; SMILES CC(C)=CCC/C(C)=C/COP(=O)([O-])OP(=O)([O-])[O-]
- H2O [water]: CHEBI:15377; formula H2O, charge 0; SMILES O
- sabinene hydrate: CHEBI:16377; formula C10H18O, charge 0; SMILES CC(C)C12CCC(C)(O)C1C2
- diphosphate [diphosphate(3−)]: CHEBI:33019; formula HO7P2, charge -3; SMILES O=P([O-])([O-])OP(=O)([O-])O
Reaction SMILES (left to right): CC(C)=CCC/C(C)=C/COP(=O)([O-])OP(=O)([O-])[O-].[H]O[H]>>CC(C)C12CCC(C)(O)C1C2.O=P([O-])([O-])OP(=O)([O-])O
Status: approved, chemically balanced.
Gene Ontology function: GO:0050469 sabinene-hydrate synthase activity
Cross-references: MetaCyc 4.2.3.11-RXN; KEGG R02006

Enzymes curated in Swiss-Prot (2 proteins, 1 organisms):
- Thymus vulgaris (Thyme): TPS6, Sabinene hydrate synthase, chloroplastic (L0HAM7; physiological direction left-to-right; experimental; PMID:23246843); TPS7, (E)-sabinene hydrate synthase, chloroplastic (L0HB77; physiological direction left-to-right; experimental; PMID:23246843)

Literature: PMID:3401015, PMID:2916845
